# (Fruf)1 (Glc4Ac)1
KEGG glycan G08779

## Properties
* Mass: 384.3
* Composition: (Fruf)1 (Glc4Ac)1

## Cross-references
* CCSD
* GlyTouCan: G25617AX
* JCGGDB: JCGG-STR002516
